A compound

Properties:
  Formula: C24H32O11S
  Exact mass: 528.1665
  Mol weight: 528.5693

Classification:
  Lipids > ST  Sterol lipids > ST02 Steroids > ST0201 C18 steroids (estrogens) and derivatives
  Lipids > ST  Sterol lipids > ST05 Steroid conjugates > ST0501 Glucuronides
  Lipids > ST  Sterol lipids > ST05 Steroid conjugates > ST0502 Sulfates

Name of this compound: 17beta-Estradiol 3-sulfate-17-(beta-D-glucuronide)
KEGG compound C11289
Also called: Estradiol 17beta-glucuronide 3-sulfate

Cross-references:
  PubChem: 13464
  ChEBI: 792
  LIPIDMAPS: LMST05010018
  3DMET: B04218
  NIKKAJI: J743.341G
